MNXR177048: antheraxanthin epoxidase

Reaction: NAD(P) (MNXM137) + all-trans-violaxanthin (MNXM738452) + H2O (WATER) = NAD(P)H (MNXM162231) + all-trans-antheraxanthin (MNXM586) + O2 (MNXM735438)
Not balanced or not checked.
Compounds:
- NAD(P) (MNXM137; metacycM:NAD-P-OR-NOP), C21H25N7O14P2*, charge -1, SMILES [*]O[C@@H]1[C@H](O)[C@@H](COP(=O)([O-])OP(=O)([O-])OC[C@H]2O[C@@H]([N+]3=CC=CC(C(N)=O)=C3)[C@H](O)[C@@H]2O)O[C@H]1N1C=NC2=C(N)N=CN=C21
- all-trans-violaxanthin (MNXM738452; chebi:35288), C40H56O4, charge 0, SMILES CC(/C=C/C=C(C)/C=C/[C@@]12O[C@]1(C)C[C@@H](O)CC2(C)C)=C\C=C\C=C(C)\C=C\C=C(C)\C=C\[C@@]12O[C@]1(C)C[C@@H](O)CC2(C)C
- H2O (WATER; mnx:WATER), H2O, charge 0, SMILES [H]O[H]
- NAD(P)H (MNXM162231; metacycM:NADH-P-OR-NOP), C21H26N7O14P2*, charge -2, SMILES [*]O[C@@H]1[C@H](O)[C@@H](COP(=O)([O-])OP(=O)([O-])OC[C@H]2O[C@@H](N3C=CCC(C(N)=O)=C3)[C@H](O)[C@@H]2O)O[C@H]1N1C=NC2=C1N=CN=C2N
- all-trans-antheraxanthin (MNXM586; chebi:27867), C40H56O3, charge 0, SMILES CC1=C(/C=C/C(C)=C/C=C/C(C)=C/C=C/C=C(C)/C=C/C=C(C)/C=C/[C@@]23O[C@]2(C)C[C@@H](O)CC3(C)C)C(C)(C)C[C@H](O)C1
- O2 (MNXM735438; chebi:15379), O2, charge 0, SMILES O=O
EC numbers: 1.14.13.90 (Transferred entry: 1.14.15.21)

The same reaction in each source database:
- ModelSEED rxn24544 (antheraxanthin epoxidase; RXN-7979.c; Zea-epoxidase; zeaxanthin,NAD(P)H:oxygen oxidoreductase): O2 + H+ + Antheraxanthin + NADH-P-OR-NOP = H2O + Violaxanthin + NAD-P-OR-NOP
- ModelSEED rxn24545 (antheraxanthin epoxidase; RXN-7979.d; Zea-epoxidase; zeaxanthin,NAD(P)H:oxygen oxidoreductase): O2 + H+ + Antheraxanthin + NADH-P-OR-NOP = H2O + Violaxanthin + NAD-P-OR-NOP
- ModelSEED rxn38446 (zeaxanthin,NAD(P)H:oxygen oxidoreductase; RXN-7979.e; Zea-epoxidase; antheraxanthin epoxidase): O2 + H+ + Antheraxanthin + NADH-P-OR-NOP = H2O + Violaxanthin + NAD-P-OR-NOP
